Organism: Homo sapiens
Source: CollecTRI2
Regulator class: other regulator or complex
Content: signed links from curated resources and from text mining of abstracts (ExTRI2); counts in brackets are statements of an increase or a decrease

Repressed targets (9):
- L1CAM (L1 cell adhesion molecule): SIGNOR (0 up, 3 down); PMID 17671192
- LPAR1 (lysophosphatidic acid receptor 1): SIGNOR (0 up, 3 down); PMID 17671192
- NETO2 (neuropilin and tolloid like 2): SIGNOR (0 up, 3 down); PMID 17671192
- MMP2 (matrix metallopeptidase 2): SIGNOR (0 up, 3 down); PMID 17671192
- PTN (pleiotrophin): SIGNOR (0 up, 3 down); PMID 17671192
- CCN2 (cellular communication network factor 2): SIGNOR (0 up, 3 down); PMID 17671192
- FZD1 (frizzled class receptor 1): SIGNOR (0 up, 3 down); PMID 17671192
- MET (MET proto-oncogene, receptor tyrosine kinase): SIGNOR (0 up, 3 down); PMID 17671192
- SMO (smoothened, frizzled class receptor): SIGNOR (0 up, 3 down); PMID 17671192

Regulator: NME1 (NME/NM23 nucleoside diphosphate kinase 1)
